Cyb561a3 (MGI:MGI:2686925)
GO-CAM causal activity model. Organism: Mus musculus.

Other statements:
- Cyb561a3 (located in lysosome) [PMID 16996694]